Kinetic measurements of one enzymatic reaction
Sus scrofa: galactoside 2-alpha-L-fucosyltransferase (EC 2.4.1.69), FUT2 (Q10982). Source: Enzymatic properties of the beta-galactoside alpha 1 leads to 2 fucosyltransferase from porcine submaxillary gland (PMID 7372640).
  forward direction; tissue submaxillary gland; cofactor Mn2+; rate law Rapid equilibrium random; pH 6, 37 °C; Km(beta-D-Galactosyl-1,3-beta-D-arabinose) 0.0146 M, concentration(GDP-L-fucose) 1e-05 M, concentration(Mn2+) 0.02 M

Reaction: GDP-L-fucose + beta-D-Galactosyl-1,3-beta-D-arabinose <-> GDP + 1,3-beta-D-Galactosyl-(alpha-1,2-L-fucosyl)-D-arabinose (SABIO-RK)
MetaNetX Reaction: MNXR132535